Organism: Pseudomonas aeruginosa PAO1
Location: Cytoplasmic Membrane
General function: sodium ion transport
Specific function: bile acid:sodium symporter activity

Gene Ontology
Component: membrane
Function: bile acid:sodium symporter activity
Process: sodium ion transport

Protein: probable transporter (PA3264); also called yocS